# Tacalcitol (INN)
KEGG drug D08554
Also called: Bonalfa (TN)

Properties:
Formula: C27H44O3
Exact mass: 416.3290
Mol weight: 416.64

Efficacy:
Antipsoriatic, Vitamin D receptor agonist

Targets:
NR1I1 (VDR)

Pathways of the targets:
Endocrine and other factor-regulated calcium reabsorption (hsa04961)
Mineral absorption (hsa04978)

Interactions:
Drug interaction

Class:
Gastrointestinal agent
DG01607  Vitamin D derivatives
DG01606  Activated vitamin D3

Classification:
Anatomical Therapeutic Chemical (ATC) classification > D DERMATOLOGICALS > D05 ANTIPSORIATICS > D05A ANTIPSORIATICS FOR TOPICAL USE > D05AX Other antipsoriatics for topical use > D05AX04 Tacalcitol
Drug groups > Gastrointestinal agent > DG01607  Vitamin D derivatives > DG01606  Activated vitamin D3 > DG00395  Tacalcitol
Target-based classification of drugs > Nuclear receptors > Thyroid hormone like receptors > Vitamin D3 like receptor > NR1I1 (VDR)

Comment:
vitamin D3 analog
Same as: C12919
ATC code: D05AX04
Chemical structure group: DG00395
Product (DG00395): D01472<JP>

Cross-references:
CAS: 57333-96-7
PubChem: 96025239
ChEBI: 32176
LigandBox: D08554
J-GLOBAL: J240.190H
